chloridazon-catechol dioxygenase
EC 1.13.11.36
Class: Oxidoreductases > Acting on single donors with incorporation of molecular oxygen (oxygenases) > With incorporation of two atoms of oxygen
Systematic name: 5-amino-4-chloro-2-(2,3-dihydroxyphenyl)-3(2H)-pyridazinone 1,2-oxidoreductase (ring-opening)
Also called: 5-amino-4-chloro-2-(2,3-dihydroxyphenyl)-3(2H)-pyridazinone 1,2-oxidoreductase (decyclizing)

[Reaction]
- 5-amino-4-chloro-2-(2,3-dihydroxyphenyl)-3(2H)-pyridazinone + O2 = 5-amino-4-chloro-2-(2-hydroxymuconoyl)-3(2H)-pyridazinone

[Reactions in KEGG]
- 5-Amino-4-chloro-2-(2,3-dihydroxyphenyl)-3(2H)-pyridazinone + Oxygen <=> 5-Amino-4-chloro-2-(5-hydroxymuconoyl)-3(2H)-pyridazinone (R04602)

[Substrates]
- 5-amino-4-chloro-2-(2,3-dihydroxyphenyl)-3(2H)-pyridazinone; O2

[Products]
- 5-amino-4-chloro-2-(2-hydroxymuconoyl)-3(2H)-pyridazinone

[Comment]
- An iron protein, requiring additional Fe2+. Not identical with EC 1.13.11.1 (catechol 1,2-dioxygenase), EC 1.13.11.2 (catechol 2,3-dioxygenase) or EC 1.13.11.5 (homogentisate 1,2-dioxygenase). Involved in the breakdown of the herbicide chloridazon.

[History]
- EC 1.13.11.36 created 1984

[References]
- Muller R et al. [Catechol 2,3-dioxygenase from pyrazon-degrading bacteria (author's transl)] Hoppe Seylers Z Physiol Chem 358:797-805 (1977) PMID:19349
- Muller R et al. A novel non-heme iron-containing dioxygenase. Chloridazon-catechol dioxygenase from Phenylobacterium immobilis DSM 1986. Eur J Biochem 125:579-84 (1982) PMID:6811270
